MNXR166757: 2-oxalocrotonate tautomerase

Reaction: (3Z)-2-oxohex-3-enedioate (MNXM656) = (2E,4Z)-2-hydroxyhexa-2,4-dienedioate (MNXM730246)
Mass and charge balanced.
EC numbers: 5.3.2.-

The same reaction in each source database:
- Rhea 32207: (2E,4Z)-2-hydroxyhexa-2,4-dienedioate = (3Z)-2-oxohex-3-enedioate
- ModelSEED rxn25191 (2-oxalocrotonate tautomerase; RXN-8844.c): 2-Hydroxymuconate = (3Z)-2-oxohex-3-enedioate
